MNXR118294: reaction in the MetaNetX namespace

Reaction: D-idonate (MNXM114501) = 2-dehydro-3-deoxy-D-galactonate (MNXM1368524) + H2O (WATER)
Mass and charge balanced.
Compounds:
- D-idonate (MNXM114501; metacycM:CPD-14807), C6H11O7, charge -1, SMILES O=C([O-])[C@@H](O)[C@H](O)[C@@H](O)[C@H](O)CO
- 2-dehydro-3-deoxy-D-galactonate (MNXM1368524; chebi:57989), C6H9O6, charge -1, SMILES O=C([O-])C(=O)C[C@@H](O)[C@H](O)CO
- H2O (WATER; mnx:WATER), H2O, charge 0, SMILES [H]O[H]
EC numbers: 4.2.1

The same reaction in each source database:
- MetaCyc RXN-13775: D-idonate => 2-dehydro-3-deoxy-D-galactonate + H2O
- ModelSEED rxn45416: D-idonate = H2O + 2-Dehydro-3-deoxy-D-galactonate
